Reaction: thioglucoside glucohydrolase
KEGG reaction R04094

## Equation
Glucobrassicin + H2O <=> 3-Indoleacetonitrile + D-Glucose + Sulfate + Sulfur

## Compounds
* H2O (C00001, H2O)
* D-Glucose (C00031, C6H12O6)
* Sulfate (C00059, H2SO4)
* Sulfur (C00087, S)
* 3-Indoleacetonitrile (C02938, C10H8N2)
* Glucobrassicin (C05837, C16H20N2O9S2)

## Substrate-product pairs
* 3-Indoleacetonitrile / Glucobrassicin (RC01077)
* D-Glucose / Glucobrassicin (RC02128)

## Pathways
* Tryptophan metabolism (map00380)
* Metabolic pathways (map01100)

## Enzymes
* 3.3.1.1 Transferred to (EC 3.2.1.147)

## Orthologs
* myrosinase (K01237): Arabidopsis BGLU34, BGLU35, BGLU36, TGG2, TGG1, TGG3

## Comment
* multi-step reaction
* Ref:1. J Agric Food Chem 1996; 1014-1021
